MNXR184062: reaction in the MetaNetX namespace

Reaction: Terpendole I + 2 Flavin + 2 H2O = terpendole B + 2 Reduced flavin + 2 O2
Not balanced or not checked.

The same reaction in each source database:
- ModelSEED rxn41449: 2 O2 + 2 Reduced flavin + terpendole B = 2 H2O + 2 H+ + 2 Flavin + terpendole I
